# ftnB

Organism: Escherichia coli K-12 MG1655
Source: RegulonDB 14.5
Location: 1986925-1987428, forward strand
Promoter sequences: the transcription start is the capital letter

Genes in order:
1. ftnB (b1902): putative ferritin-like protein

Transcription units:
- ftnB, from promoter ftnBp1 (sigma24), start -150 from ftnB, sequence atttcatcaatgaaatgtaaaaatatataaacttgatgatttaagcattttcttatacccGttcagacgttattcttattt. Unrated evidence.
- ftnB, from promoter ftnBp2 (sigma70), start -126 from ftnB, sequence atataaacttgatgatttaagcattttcttatacccgttcagacgttattcttatttcagAtcatcgtcagaattgactcc; activated by CpxR-phosphorylated. Unrated evidence.
